Organism: Tropheryma whipplei (strain TW08/27) (Whipple's bacillus)

Sub-pathway: CoA from (R)-pantothenate
Step 4 of 5: Phosphopantetheine adenylyltransferase, gene coaD (TW196), UniProt Q83I84, EC 2.7.7.3
  (R)-4'-phosphopantetheine + ATP + H(+) = 3'-dephospho-CoA + diphosphate [RHEA:19801]
  Cofactors: Mg(2+)
  Location: Cytoplasm
  Evidence for the pathway: by sequence model

Pathway: coenzyme A biosynthesis (cofactor biosynthesis) in Tropheryma whipplei (strain TW08/27) (Whipple's bacillus).
